Organism: Homo sapiens

Receptors in cell-cell communication lists:
- BMPR 1A/1B/2: listed by Kirouac 2010

Ligand: Bone morphogenetic protein 6 (BMP6)